Category: Rotamase
Organism: Homo sapiens
Source: UniProt keyword, keyword

Members (36):
FKBP10, FKBP11, FKBP14, FKBP1A, FKBP1B, FKBP1C, FKBP2, FKBP3, FKBP4, FKBP5, FKBP7, FKBP8, FKBP9, NKTR, PIN1, PIN4, PPIA, PPIAL4A, PPIAL4C, PPIAL4D, PPIAL4E, PPIAL4F, PPIAL4G, PPIAL4H, PPIB, PPIC, PPID, PPIE, PPIF, PPIG, PPIH, PPIL1, PPIL3, PPIL4, PPWD1, PTPA